Caption: Electron transfer pathway between osmium shuttle and glucose oxidase (GO).
Paper: Cyclometalated Osmium Compounds and beyond: Synthesis, Properties, Applications. Ricardo Cerón-Camacho, et al. Molecules. 2021 Mar;26(6):1563. PMC7999153, F46
Pathway figure: Electron transfer pathway between osmium shuttle and glucose oxidase (GO)
